Pathway figure: Part of the TGFB pathway depicted from KEGG pathways, where we observe similar changes in transcript levels of genes between both types of treatments (K562 EV and the 32-nt synthetic RNA) in both BJ and HUVEC cells
Paper: Extracellular vesicle-mediated transfer of processed and functional RNY5 RNA. Sudipto K. Chakrabortty, et al. RNA. 2015 Nov;21(11):1966-1979. PMC4604435, F5

Caption: The part of the TGF-β pathway depicted from KEGG pathways, where we observe similar changes in transcript levels of genes between both types of treatments (K562 EV and the 32-nt synthetic RNA) in both BJ and HUVEC cells. The pathway highlights a common response of transcript levels of most genes in this part of the pathway.
